paeonol
Homo sapiens, Comparative Toxicogenomics Database, MeSH C013638

Effects on cell and tissue processes:
- paeonol results in increased negative regulation of intracellular calcium activated chloride channel activity, in HEK293 Cells (PMID 30859657)
